Protein: Stat3 (signal transducer and activator of transcription 3)
Organism: Rattus norvegicus
Source: PhosphoSitePlus regulatory sites
Protein type: DNA-binding; Motility/polarity/chemotaxis; Nuclear receptor co-regulator; Transcription factor
UniProt: P52631

Modified sites with a known effect (2):
- Y705 phosphorylation: DPGSAAPyLKTKFIC | function: activity, induced; protein stabilization; molecular association, regulation; intracellular localization | process: cell differentiation, altered; apoptosis, altered; cell growth, induced; transcription, induced; signaling pathway regulation; transcription, altered | protein binding: SRC-1 (induced); CBP (induced) | note: Jak2 signaling; induces YAP1 stabilization, induces S1PR2/STAT3/miR-135b/?-transduction repeat-containing protein/YAP/Notch3 pathway; induces neuroinflammation | PMID 11922392; 12595539; 15860735; 16048438; 18230613; 19109898; 19427337; 19435852; 33628191; 33781742
- S727 phosphorylation: NTIDLPMsPRTLDSL | function: activity, induced; molecular association, regulation; intracellular localization | process: cell differentiation, altered; apoptosis, altered; transcription, induced; transcription, altered | protein binding: SP1 (induced) | other binding: DNA (effect not reported) | PMID 11922392; 15860735; 16048438; 16611639; 19109898; 19427337
